# S-adenosyl-L-methionine:3,4-dihydroxy-trans-cinnamate 3-O-methyltransferase
KEGG reaction R06576

## Equation
5-Hydroxyconiferaldehyde + S-Adenosyl-L-methionine <=> Sinapoyl aldehyde + S-Adenosyl-L-homocysteine

## Compounds
S-Adenosyl-L-methionine (C00019, C15H22N6O5S)
S-Adenosyl-L-homocysteine (C00021, C14H20N6O5S)
Sinapoyl aldehyde (C05610, C11H12O4)
5-Hydroxyconiferaldehyde (C12204, C10H10O4)

## Substrate-product pairs
S-Adenosyl-L-methionine / S-Adenosyl-L-homocysteine (RC00003)
Sinapoyl aldehyde / 5-Hydroxyconiferaldehyde (RC00392)

## Pathways
Phenylpropanoid biosynthesis (map00940)
Metabolic pathways (map01100)
Biosynthesis of secondary metabolites (map01110)

## Modules
Monolignol biosynthesis, phenylalanine/tyrosine => monolignol (M00039)

## Enzymes
caffeate O-methyltransferase (EC 2.1.1.68)

## Orthologs
caffeic acid 3-O-methyltransferase / acetylserotonin O-methyltransferase / flavone 3'-O-methyltransferase (COMT, K13066): Arabidopsis OMT1

## Comment
caffeic acid O-methyltransferase
